Microcystins
Homo sapiens, Comparative Toxicogenomics Database, MeSH D052998

Interactions in context:
- SLCO1B1 protein results in increased uptake of Microcystins (PMID 20472527)
- SLCO1B3 protein results in increased uptake of Microcystins (PMID 20472527)
